Organism: Homo sapiens
Source: PhosphoSitePlus regulatory sites

Modified sites with a known effect (5):
- T66 phosphorylation: ITSFRKStVKKEKPL | process: cell cycle regulation; chromatin organization, altered; cytoskeletal reorganization | note: mutation of this site disrupts metaphase chromosome alignment | PMID 21397845
- S196 phosphorylation: CLESLRVsLTSNPVS | domain Drf_GBD | process: cell cycle regulation; chromatin organization, altered; cytoskeletal reorganization | note: mutation of this site disrupts metaphase chromosome alignment | PMID 21397845
- S820 phosphorylation: HINNIKPsIIAVTLA | domain FH2 | process: cell cycle regulation; chromatin organization, altered; cytoskeletal reorganization | note: mutation of this site disrupts metaphase chromosome alignment | PMID 21397845
- T882 phosphorylation: KSADQKTtLLHFIAD | domain FH2 | process: cell cycle regulation; chromatin organization, altered; cytoskeletal reorganization | note: mutation of this site disrupts metaphase chromosome alignment | PMID 21397845
- K970 acetylation: TMHNNMMkLYENLGE | domain FH2 | process: cytoskeletal reorganization | note: regulates cytokinesis and erythrocyte enucleation | PMID 28255013

Protein: DIAPH2 (diaphanous related formin 2)
Protein type: Cytoskeletal; Motility/polarity/chemotaxis
UniProt: Q17R91
